Organism: Mus musculus
Assembly: Heterotrimer

Components:
1. GTP (CHEBI:15996)
2. Met-tRNA(Met) (CHEBI:16635)
3. messenger RNA (CHEBI:33699)
4. Eif2s1 (Eukaryotic translation initiation factor 2 subunit 1, UniProt Q6ZWX6), 1 copy
5. Eif2s2 (Eukaryotic translation initiation factor 2 subunit 2, UniProt Q99L45), 1 copy
6. Eif2s3x (Eukaryotic translation initiation factor 2 subunit 3, X-linked, UniProt Q9Z0N1), 1 copy

EC: 3.6.5.3
Rhea reactions: RHEA:19669
Evidence: biological system reconstruction evidence based on orthology evidence used in manual assertion (ECO:0005544)
References: PMID 26823431, PMID 9736774, PMID 32883864

Complex: Eukaryotic translation initiation factor 2 complex, Eif2s3x variant
Complex Portal accession: CPX-26594
Also called: eIF2-alpha, eIF2-beta, eIF2-gamma complex; Eukaryotic translation initiation factor 2, X-linked complex; eIF2 complex

Guides the initiator methionyl-tRNA to the 40S ribosomal subunit (CPX-5261) as a eukaryotic translation initiation factor 2 (eIF2).GTP.Met-tRNAiMet) carrier complex. The resulting 43S complex, which also includes eIF3 and eIF1A, binds at or near the 5'-end of capped eukaryotic messenger RNAs. Recognition of the AUG codon translational start site by Met-tRNAi(Met) is accompanied by GTP hydrolysis (stimulated by the eIF5 complex), which subsequently releases Met-tRNA to the ribosomal peptidyl site, and converts eIF2-GTP to eIF2-GDP. Binding of nucleotide exchange factor eIF2B complex replaces GDP again for GTP. This activity is inhibited when phosphorylated Eif2s1 binds to Eif2s3x. The gamma subunit in mouse eIF2 complex can be either X-linked (this complex) or Y-linked (CPX-26595). Eif2s3x along with its paralog, Eif2s3y (Q9Z0N2) is suspected to contribute to spermatogenesis up to the round spermatid stage. The two paralogs are functionally interchangeable in spermatogenesis, but differ in expression, with the stronger Eif2s3y expression in spermatogonia thought to be required for subsequent meiotic stages but not for mitotic proliferation.

Properties: Complex formation occurs when Eif2s3x assembles with Eif2s1 and Eif2s2 following a Cdc123 (Q8CII2) mediated conformational change in Eif2s3x. This exposes Eif2s3x's binding sites for Eif2s1 and Eif2s2. Eif2s1 binding to Eif2s3x displaces Cdc123 to complete complex assembly. Interestingly, Eif2s1 and Eif2s2 bind to Eif2s3x in an independent manner.

Gene Ontology: eukaryotic translation initiation factor 2 complex (GO:0005850); GTP binding (GO:0005525); translation initiation factor activity (GO:0003743); regulation of translational initiation (GO:0006446); spermatogonial cell division (GO:0007284)